isoimperatorin
Rattus norvegicus, Comparative Toxicogenomics Database, MeSH C055542

Isoimperatorin affects the localization of protein:
- Nfe2l2 (PMID 16829687)

Interactions in context:
- isoimperatorin inhibits the reaction [Methylcholanthrene results in increased activity of CYP1A protein] (PMID 16829687)
- isoimperatorin promotes the reaction [Methylcholanthrene results in increased expression of CYP1A1 protein] (PMID 16829687)
